Enzyme: PDPK1 (3-phosphoinositide dependent protein kinase 1)
Organism: Homo sapiens
Source: iPTMnet

Substrates (phosphorylation sites) (29):
- MAP2K2 (mitogen-activated protein kinase kinase 2): S222 (neXtProt); S226 (neXtProt); S226 (SIGNOR); PMID 15175348
- RPS6KB1 (ribosomal protein S6 kinase B1): T252 (HPRD); T412 (HPRD); T252 (neXtProt); T252 (SIGNOR); T412 (SIGNOR); T252 (UniProt); PMID 10601311, 9271440, 9427642, 19864428, 9445476
- PRKACA (protein kinase cAMP-activated catalytic subunit alpha): T198 (neXtProt); T198 (UniProt); PMID 9707564, 12372837
- MAP3K5 (mitogen-activated protein kinase kinase kinase 5): S966 (neXtProt); PMID 19920149
- RPS6KA1 (ribosomal protein S6 kinase A1): S221 (HPRD); S230 (HPRD); S221 (neXtProt); S221 (UniProt); PMID 10480933, 18767875, 20058876, 9430688
- PRKCZ (protein kinase C zeta): T410 (HPRD); T227 (HPRD); T410 (neXtProt); T410 (SIGNOR); T410 (UniProt); PMID 10357815, 11222751, 14500673, 18691976, 9748166, 9768361, 11141077, 15314172
- ITGB3 (integrin subunit beta 3): T779 (HPRD); T779 (UniProt); PMID 10896934, 18578522
- PRKCD (protein kinase C delta): T507 (HPRD); T507 (neXtProt); T507 (SIGNOR); PMID 11381116, 18669648, 19664995, 20058876, 9748166, 11781095
- SGK3 (serum/glucocorticoid regulated kinase family member 3): S486 (HPRD); T320 (HPRD); S454 (HPRD); T320 (SIGNOR); T320 (UniProt); PMID 10548550, 16790420
- MAPT (microtubule associated protein tau): S515 (UniProt); S516 (UniProt); S519 (UniProt); S552 (UniProt); S713 (UniProt); S721 (UniProt); S739 (UniProt); T470 (UniProt); T498 (UniProt); T522 (UniProt); T529 (UniProt); T534 (UniProt); T548 (UniProt); PMID 16923168, 15546861, 14761950, 16443603, 9614189, 14690523
- RPS6KA2 (ribosomal protein S6 kinase A2): S218 (neXtProt); S218 (UniProt); PMID 10480933
- SGK2 (serum/glucocorticoid regulated kinase 2): S356 (HPRD); T193 (HPRD); T193 (UniProt); PMID 10548550
- MAP2K1 (mitogen-activated protein kinase kinase 1): S218 (neXtProt); S222 (neXtProt); S222 (SIGNOR); PMID 15175348
- AKT2 (AKT serine/threonine kinase 2): S474 (HPRD); T309 (HPRD); T309 (RLIMS-P); S474 (SIGNOR); T309 (SIGNOR); T309 (UniProt); PMID 12048203, 9374542, 15191648, 15743829, 9512493, 12434148
- RPS6KB2 (ribosomal protein S6 kinase B2): S370 (HPRD); T228 (HPRD); T388 (HPRD); T228 (SIGNOR); PMID 11733037, 15209375, 9445476
- PDPK1 (3-phosphoinositide dependent protein kinase 1): S241 (HPRD); T33 (HPRD); T513 (HPRD); S114 (HPRD); T386 (HPRD); S241 (neXtProt); S529 (neXtProt); S241 (SIGNOR); S25 (SIGNOR); S393 (SIGNOR); S396 (SIGNOR); S410 (SIGNOR); S241 (UniProt); T513 (UniProt); PMID 10455013, 15144186, 18452278, 18669648, 18691976, 19413330, 19415658, 19651622, 19664994, 19664995, 20058876, 20068231 and 5 more
- AKT3 (AKT serine/threonine kinase 3): T305 (HPRD); T305 (SIGNOR); T305 (UniProt); PMID 12162751, 9512493
- PRKCE (protein kinase C epsilon): T566 (HPRD); T566 (neXtProt); T566 (SIGNOR); T566 (UniProt); PMID 10945988, 11062054, 12640464, 11964154
- SGK1 (serum/glucocorticoid regulated kinase 1): S422 (HPRD); T256 (HPRD); S422 (neXtProt); T256 (neXtProt); T256 (RLIMS-P); T256 (SIGNOR); T256 (UniProt); PMID 10191262, 10357815, 25384981, 15209375
- IKBKB (inhibitor of nuclear factor kappa B kinase subunit beta): S181 (neXtProt); S181 (UniProt); PMID 16207722, 10022904
- PKN2 (protein kinase N2): T816 (HPRD); T951 (HPRD); T816 (neXtProt); T816 (SIGNOR); T816 (UniProt); PMID 10753910, 18669648, 10764742, 10792047
- PAK1 (p21 (RAC1) activated kinase 1): T423 (HPRD); T423 (neXtProt); T423 (UniProt); PMID 10995762, 10551809
- PKN1 (protein kinase N1): T774 (HPRD); T780 (HPRD); T774 (neXtProt); T774 (SIGNOR); T774 (UniProt); PMID 10753910, 10792047, 18669648
- SYN1 (synapsin I): S551 (UniProt); PMID 15822905
- RPS6KA3 (ribosomal protein S6 kinase A3): S227 (neXtProt); S386 (neXtProt); S227 (SIGNOR); PMID 10480933, 19956600
- PRKCB (protein kinase C beta): T500 (neXtProt); T500 (SIGNOR); T500 (UniProt); PMID 9889098, 17115692
- AKT1 (AKT serine/threonine kinase 1): S473 (HPRD); T308 (HPRD); T308 (neXtProt); T308 (RLIMS-P); T34 (RLIMS-P); S473 (SIGNOR); T308 (SIGNOR); T308 (UniProt); PMID 10226025, 9368760, 12167717, 15718470, 9094314, 19602588, 20361045, 24352480, 25912234, 12808134, 21798082
- PRKCI (protein kinase C iota): T412 (UniProt); PMID 16125198
- PRKCQ (protein kinase C theta): T538 (UniProt); PMID 11772397
